Protein: CLDN1 (claudin 1)
Species: Homo sapiens
Database: PhosphoSitePlus regulatory sites
Protein type: Cytoskeletal; Membrane protein, integral; Membrane protein, multi-pass
UniProt: O95832

Modified sites with a known effect (1):
- T191 phosphorylation: CSCPRKTtSYPTPRP | function: intracellular localization | note: regulates Claudin-1 tight junction localization | PMID 31398894
